Biosynthetic Pathways of Sterols Required for Normal Plant Development.Cycloartenol, a polycyclic sterol intermediate unique to plants, is alkylated at C-24 by SMT1 to produce a triene in a series of steps (dashed arrow)
Arabidopsis Mutants Reveal Multiple Roles for Sterols in Plant Development. Steven D. Clouse. Plant Cell. 2002 Sep;14(9):1995-2000. PMC543216, Figure 1

Biosynthetic Pathways of Sterols Required for Normal Plant Development.Cycloartenol, a polycyclic sterol intermediate unique to plants, is alkylated at C-24 by SMT1 to produce a triene in a series of steps (dashed arrow). FK, a C-14 sterol reductase, and HYD1, a Δ8-Δ7 isomerase, act on the triene to yield 24-methylenelophenol, a branch point in the pathway. Parallel pathways lead to the membrane sterols sitosterol and campesterol. SMT2 controls the ratio of the two sterols. Campesterol also serves as the progenitor of brassinosteroids, which are required for normal postembryonic development. Defects in embryogenesis are observed in mutants upstream of 24-methylenelophenol (in red) but not in downstream mutants (in blue or green). Mutants shown in green, such as dwf7/stel (pictured), show typical brassinosteroid-deficient phenotypes that can be rescued by brassinosteroid treatment.(A) Morphological differences between wild-type (left) and fk (right) embryos at the heart stage. The arrow shows the lack of normal cell division and elongation in the central cells.(B) An adult fk mutant shows some of the characteristics of brassinosteroid-deficient mutants, but it cannot be rescued by brassinosteroid treatment.(C) The fk mutant often has multiple cotyledons.

Automatic matches of the figure's words to Homo sapiens gene names (unchecked): C5
